Uridine Diphosphate Xylose
organism not stated, Comparative Toxicogenomics Database, MeSH D014540

Interactions in context:
- 1-hydroxypyrene affects the reaction [Uridine Diphosphate Xylose affects the reaction [UGT3A2 protein affects the metabolism of Polycyclic Aromatic Hydrocarbons]] (PMID 32993298)
- Uridine Diphosphate Xylose affects the reaction [UGT3A2 protein affects the metabolism of Polycyclic Aromatic Hydrocarbons] (PMID 32993298)
